Ligand: GLIP2
Organism: Arabidopsis thaliana
Protein name: GDSL esterase/lipase 2

Receptors in cell-cell communication lists:
AT5G06970: listed by PlantPhoneDB; from plant.MAP
VMA10: listed by PlantPhoneDB; from plant.MAP
pPLAIIIbeta: listed by PlantPhoneDB; from STRING